Reaction: CO2 (MNXM13) + 2-carboxyethyl-CoM (MNXM163651) + NADPH (MNXM738702) = coenzyme M (MNXM399) + NADP(+) (MNXM5) + malonate (MNXM730881)
Mass and charge balanced.
Compounds:
- CO2 (MNXM13; chebi:16526), CO2, charge 0, SMILES O=C=O
- 2-carboxyethyl-CoM (MNXM163651; metacycM:CPD-19008), C4H6O5S2, charge -2, SMILES O=C([O-])CSCCS(=O)(=O)[O-]
- NADPH (MNXM738702; chebi:57783), C21H26N7O17P3, charge -4, SMILES NC(=O)C1=CN([C@@H]2O[C@H](COP(=O)([O-])OP(=O)([O-])OC[C@H]3O[C@@H](N4C=NC5=C4N=CN=C5N)[C@H](OP(=O)([O-])[O-])[C@@H]3O)[C@@H](O)[C@H]2O)C=CC1
- coenzyme M (MNXM399; chebi:58319), C2H5O3S2, charge -1, SMILES O=S(=O)([O-])CCS
- NADP(+) (MNXM5; chebi:58349), C21H25N7O17P3, charge -3, SMILES NC(=O)C1=CC=C[N+]([C@@H]2O[C@H](COP(=O)([O-])OP(=O)([O-])OC[C@H]3O[C@@H](N4C=NC5=C4N=CN=C5N)[C@H](OP(=O)([O-])[O-])[C@@H]3O)[C@@H](O)[C@H]2O)=C1
- malonate (MNXM730881; chebi:15792), C3H2O4, charge -2, SMILES O=C([O-])CC(=O)[O-]

The same reaction in each source database:
- MetaCyc: malonate + coenzyme M + NADP+ <= 2-carboxyethyl-CoM + NADPH + CO2
- ModelSEED: NADP + Malonate + CoM = NADPH + CO2 + 2-carboxyethyl-CoM

Names: 2-oxopropyl-CoM reductase (carboxylating)
EC numbers: 1.8.1.5 (2-oxopropyl-CoM reductase (carboxylating))
Source identifiers: MetaCyc RXN-17590, ModelSEED rxn42368
MetaNetX MNXR121022
